Pathway figure: Schematic diagram illustrating the proposed mechanism by which peripheral nerve injury induces skeletal muscle atrophy
Paper: Inhibition of IL-6/JAK/STAT3 pathway rescues denervation-induced skeletal muscle atrophy. Ziwei Huang, et al. Ann Transl Med. 2020 Dec;8(24):1681. PMC7812230, F8
Automatic matches of the figure's words to Mus musculus gene names (unchecked): Stat3, Il6, Jak1, Jak2

Caption: A schematic diagram illustrating the proposed mechanism by which peripheral nerve injury induces skeletal muscle atrophy. Denervation-induced skeletal muscle atrophy is associated with the activated inflammatory signaling pathway, IL-6/JAK/STAT3. The inhibition of IL-6 through tocilizumab (an anti-IL-6 receptor antibody), inhibition of JAK through ruxolitinib (a JAK1/2 inhibitor), or inhibition of STAT3 through C188-9 (a STAT3 inhibitor) alleviated denervation-induced skeletal muscle atrophy by reducing proteolysis.
